Dichlorodiphenyl Dichloroethylene (part 3 of 3)
Rattus norvegicus, Comparative Toxicogenomics Database, MeSH D003633

- Dichlorodiphenyl Dichloroethylene results in increased carnitine metabolic process, CoA-linked, in Mitochondria, Liver (PMID 31022254)
- Dichlorodiphenyl Dichloroethylene results in decreased cell population proliferation, in Sertoli Cells, Cells, Cultured (PMID 23501609)
- Dichlorodiphenyl Dichloroethylene results in decreased cell population proliferation, in Sertoli Cells (PMID 23501609)
- Dichlorodiphenyl Dichloroethylene results in decreased cell population proliferation, in PC12 Cells (PMID 24576310)
- TNF mutant form inhibits the reaction [Dichlorodiphenyl Dichloroethylene results in decreased cell population proliferation], in PC12 Cells (PMID 24576310)
- [Dichlorodiphenyl Dichloroethylene co-treated with Dietary Fats] results in decreased chloride ion homeostasis, in Urine (PMID 28572628)
- [[Dichlorodiphenyl Dichloroethylene co-treated with Dietary Fats] results in decreased chloride ion homeostasis] which results in decreased abundance of Chlorine, in Urine (PMID 28572628)
- Dichlorodiphenyl Dichloroethylene inhibits the reaction [Dietary Fats results in decreased cholesterol homeostasis], in Serum (PMID 31022254)
- Dichlorodiphenyl Dichloroethylene inhibits the reaction [[Dietary Fats results in decreased cholesterol homeostasis] which results in increased abundance of Cholesterol], in Serum (PMID 31022254)
- [Dietary Fats results in increased susceptibility to Dichlorodiphenyl Dichloroethylene] which results in decreased cholesterol homeostasis, in Serum (PMID 31022254)
- [[Dietary Fats results in increased susceptibility to Dichlorodiphenyl Dichloroethylene] which results in decreased cholesterol homeostasis] which results in increased abundance of Cholesterol, in Serum (PMID 31022254)
- [[Plasticizers co-treated with Fungicides, Industrial co-treated with Linuron co-treated with enzacamene co-treated with octylmethoxycinnamate co-treated with Dichlorodiphenyl Dichloroethylene co-treated with butylparaben co-treated with Acetaminophen] affects estrous cycle] which results in decreased diestrus, in Ovary (PMID 34383603)
- [Polychlorinated Biphenyls co-treated with Dichlorodiphenyl Dichloroethylene co-treated with Dichlorodiphenyldichloroethane co-treated with DDT co-treated with Chlordan co-treated with nonachlor] inhibits the reaction [[Fish Oils results in decreased DNA modification] which results in decreased abundance of 8-Hydroxy-2'-Deoxyguanosine], in Serum (PMID 28659405)
- [Pesticides co-treated with Dichlorodiphenyl Dichloroethylene co-treated with Phthalic Acids] affects epididymis development, in Epididymis (PMID 34000504)
- [Plasticizers co-treated with Fungicides, Industrial co-treated with Linuron co-treated with enzacamene co-treated with octylmethoxycinnamate co-treated with Dichlorodiphenyl Dichloroethylene co-treated with butylparaben co-treated with Acetaminophen] affects estrous cycle, in Ovary (PMID 34383603)
- [[Plasticizers co-treated with Fungicides, Industrial co-treated with Linuron co-treated with enzacamene co-treated with octylmethoxycinnamate co-treated with Dichlorodiphenyl Dichloroethylene co-treated with butylparaben co-treated with Acetaminophen] affects estrous cycle] which results in decreased proestrus, in Ovary (PMID 34383603)
- [[Plasticizers co-treated with Fungicides, Industrial co-treated with Linuron co-treated with enzacamene co-treated with octylmethoxycinnamate co-treated with Dichlorodiphenyl Dichloroethylene co-treated with butylparaben co-treated with Acetaminophen] affects estrous cycle] which results in increased estrus, in Ovary (PMID 34383603)
- [[Plasticizers co-treated with Fungicides, Industrial co-treated with Linuron co-treated with enzacamene co-treated with octylmethoxycinnamate co-treated with Dichlorodiphenyl Dichloroethylene co-treated with butylparaben co-treated with Acetaminophen] affects ovarian follicle development] which results in increased female germ-line cyst formation, in Ovarian Follicle (PMID 34383603)
- Dichlorodiphenyl Dichloroethylene results in decreased female pregnancy, in Epididymis (PMID 30153481)
- Dichlorodiphenyl Dichloroethylene affects genomic imprinting, in Spermatozoa (PMID 30153481)
- [Dichlorodiphenyl Dichloroethylene affects genomic imprinting] which results in decreased methylation of H19 gene, in Spermatozoa (PMID 30153481)
- [[Dichlorodiphenyl Dichloroethylene affects genomic imprinting] which results in decreased methylation of H19 gene] which results in increased expression of H19 mRNA, in Spermatozoa (PMID 30153481)
- [Dichlorodiphenyl Dichloroethylene affects genomic imprinting] which results in decreased methylation of MEG3 gene, in Spermatozoa (PMID 30153481)
- [[Dichlorodiphenyl Dichloroethylene affects genomic imprinting] which results in decreased methylation of MEG3 gene] which results in increased expression of MEG3 mRNA, in Spermatozoa (PMID 30153481)
- [[Plasticizers co-treated with Fungicides, Industrial co-treated with Linuron co-treated with enzacamene co-treated with octylmethoxycinnamate co-treated with Dichlorodiphenyl Dichloroethylene co-treated with butylparaben co-treated with Acetaminophen] affects ovarian follicle development] which results in increased germ cell development, in Ovarian Follicle (PMID 34383603)
- Dichlorodiphenyl Dichloroethylene promotes the reaction [Dietary Fats results in increased glutathione metabolic process], in Liver (PMID 31022254)
- Dichlorodiphenyl Dichloroethylene promotes the reaction [[Dietary Fats results in increased glutathione metabolic process] which results in increased abundance of Glutathione Disulfide], in Liver (PMID 31022254)
- Dichlorodiphenyl Dichloroethylene results in increased glutathione metabolic process, in Liver (PMID 31022254)
- [Dichlorodiphenyl Dichloroethylene results in increased glutathione metabolic process] which results in increased abundance of Glutathione Disulfide, in Liver (PMID 31022254)
- [Plasticizers co-treated with Fungicides, Industrial co-treated with Linuron co-treated with enzacamene co-treated with octylmethoxycinnamate co-treated with Dichlorodiphenyl Dichloroethylene co-treated with butylparaben co-treated with Acetaminophen] affects H3K27me3 modified histone binding, in Chromatin (PMID 34383603)
- [[Plasticizers co-treated with Fungicides, Industrial co-treated with Linuron co-treated with enzacamene co-treated with octylmethoxycinnamate co-treated with Dichlorodiphenyl Dichloroethylene co-treated with butylparaben co-treated with Acetaminophen] affects H3K27me3 modified histone binding] which affects the expression of CRH mRNA, in Chromatin (PMID 34383603)
- [[Plasticizers co-treated with Fungicides, Industrial co-treated with Linuron co-treated with enzacamene co-treated with octylmethoxycinnamate co-treated with Dichlorodiphenyl Dichloroethylene co-treated with butylparaben co-treated with Acetaminophen] affects H3K27me3 modified histone binding] which results in decreased expression of KISS1 mRNA, in Chromatin (PMID 34383603)
- [[Plasticizers co-treated with Fungicides, Industrial co-treated with Linuron co-treated with enzacamene co-treated with octylmethoxycinnamate co-treated with Dichlorodiphenyl Dichloroethylene co-treated with butylparaben co-treated with Acetaminophen] affects H3K27me3 modified histone binding] which results in decreased expression of NR3C1 mRNA, in Chromatin (PMID 34383603)
- [[Plasticizers co-treated with Fungicides, Industrial co-treated with Linuron co-treated with enzacamene co-treated with octylmethoxycinnamate co-treated with Dichlorodiphenyl Dichloroethylene co-treated with butylparaben co-treated with Acetaminophen] affects H3K27me3 modified histone binding] which results in decreased expression of TH mRNA, in Chromatin (PMID 34383603)
- [Plasticizers co-treated with Fungicides, Industrial co-treated with Linuron co-treated with enzacamene co-treated with octylmethoxycinnamate co-treated with Dichlorodiphenyl Dichloroethylene co-treated with butylparaben co-treated with Acetaminophen] affects histone H3-K27 trimethylation, in Chromatin (PMID 34383603)
- [Plasticizers co-treated with Fungicides, Industrial co-treated with Linuron co-treated with enzacamene co-treated with octylmethoxycinnamate co-treated with Dichlorodiphenyl Dichloroethylene co-treated with butylparaben co-treated with Acetaminophen] affects histone H3-K4 trimethylation, in Chromatin (PMID 34383603)
- [Plasticizers co-treated with Fungicides, Industrial co-treated with Linuron co-treated with enzacamene co-treated with octylmethoxycinnamate co-treated with Dichlorodiphenyl Dichloroethylene co-treated with butylparaben co-treated with Acetaminophen] affects histone H3-K9 acetylation, in Chromatin (PMID 34383603)
- [Dichlorodiphenyl Dichloroethylene co-treated with Dietary Fats] results in increased lactic acid secretion, in Plasma (PMID 28572628)
- [[Dichlorodiphenyl Dichloroethylene co-treated with Dietary Fats] results in increased lactic acid secretion] which results in increased abundance of Lactic Acid, in Plasma (PMID 28572628)
- Dichlorodiphenyl Dichloroethylene results in increased lipid droplet formation, in Liver, Hepatocytes (PMID 30575243)
- Dichlorodiphenyl Dichloroethylene results in increased lipid droplet formation, in Kidney Tubules, Proximal, Epithelium (PMID 30575243)
- Dichlorodiphenyl Dichloroethylene promotes the reaction [Dietary Fats results in increased lipid oxidation], in Liver (PMID 31022254)
- Dichlorodiphenyl Dichloroethylene promotes the reaction [[Dietary Fats results in increased lipid oxidation] which results in increased abundance of Malondialdehyde], in Liver (PMID 31022254)
- Dichlorodiphenyl Dichloroethylene results in increased lipid oxidation, in Liver (PMID 30575243, 31022254)
- Dichlorodiphenyl Dichloroethylene results in increased lipid oxidation, in Kidney (PMID 30575243)
- [Dichlorodiphenyl Dichloroethylene results in increased lipid oxidation] which results in increased abundance of Malondialdehyde, in Liver (PMID 30575243, 31022254)
- [Dichlorodiphenyl Dichloroethylene results in increased lipid oxidation] which results in increased abundance of Malondialdehyde, in Kidney (PMID 30575243)
- [Plasticizers co-treated with Fungicides, Industrial co-treated with Linuron co-treated with enzacamene co-treated with octylmethoxycinnamate co-treated with Dichlorodiphenyl Dichloroethylene co-treated with butylparaben co-treated with Acetaminophen] affects lysine-acetylated histone binding, in Chromatin (PMID 34383603)
- [[Plasticizers co-treated with Fungicides, Industrial co-treated with Linuron co-treated with enzacamene co-treated with octylmethoxycinnamate co-treated with Dichlorodiphenyl Dichloroethylene co-treated with butylparaben co-treated with Acetaminophen] affects lysine-acetylated histone binding] which results in decreased expression of ESR1 mRNA, in Chromatin (PMID 34383603)
- [[Plasticizers co-treated with Fungicides, Industrial co-treated with Linuron co-treated with enzacamene co-treated with octylmethoxycinnamate co-treated with Dichlorodiphenyl Dichloroethylene co-treated with butylparaben co-treated with Acetaminophen] affects lysine-acetylated histone binding] which results in decreased expression of NR3C1 mRNA, in Chromatin (PMID 34383603)
- [Pesticides co-treated with Dichlorodiphenyl Dichloroethylene co-treated with Phthalic Acids] affects male genitalia development, in Foreskin (PMID 34000504)
- [Pesticides co-treated with Dichlorodiphenyl Dichloroethylene co-treated with Phthalic Acids] affects male genitalia development, in Seminal Vesicles (PMID 34000504)
- [Pesticides co-treated with Dichlorodiphenyl Dichloroethylene co-treated with Phthalic Acids] affects male genitalia development, in Epididymis (PMID 34000504)
- [Pesticides co-treated with Dichlorodiphenyl Dichloroethylene co-treated with Phthalic Acids] affects male genitalia development, in Testis (PMID 34000504)
- [Pesticides co-treated with Dichlorodiphenyl Dichloroethylene co-treated with Phthalic Acids] affects male genitalia development, in Vas Deferens (PMID 34000504)
- [Pesticides co-treated with Dichlorodiphenyl Dichloroethylene co-treated with Phthalic Acids] affects male genitalia development, in Prostate (PMID 34000504)
- [Pesticides co-treated with Dichlorodiphenyl Dichloroethylene co-treated with Phthalic Acids] affects male gonad development, in Testis (PMID 34000504)
- [Plasticizers co-treated with Fungicides, Industrial co-treated with Linuron co-treated with enzacamene co-treated with octylmethoxycinnamate co-treated with Dichlorodiphenyl Dichloroethylene co-treated with butylparaben co-treated with Acetaminophen] affects maternal behavior (PMID 34383603)
- [Plasticizers co-treated with Fungicides, Industrial co-treated with Linuron co-treated with enzacamene co-treated with octylmethoxycinnamate co-treated with Dichlorodiphenyl Dichloroethylene co-treated with butylparaben co-treated with Acetaminophen] affects methylated histone binding, in Chromatin (PMID 34383603)
- [[Plasticizers co-treated with Fungicides, Industrial co-treated with Linuron co-treated with enzacamene co-treated with octylmethoxycinnamate co-treated with Dichlorodiphenyl Dichloroethylene co-treated with butylparaben co-treated with Acetaminophen] affects methylated histone binding] which affects the expression of POMC mRNA, in Chromatin (PMID 34383603)
- [[Plasticizers co-treated with Fungicides, Industrial co-treated with Linuron co-treated with enzacamene co-treated with octylmethoxycinnamate co-treated with Dichlorodiphenyl Dichloroethylene co-treated with butylparaben co-treated with Acetaminophen] affects methylated histone binding] which results in decreased expression of NR3C1 mRNA, in Chromatin (PMID 34383603)
- [[Plasticizers co-treated with Fungicides, Industrial co-treated with Linuron co-treated with enzacamene co-treated with octylmethoxycinnamate co-treated with Dichlorodiphenyl Dichloroethylene co-treated with butylparaben co-treated with Acetaminophen] affects methylated histone binding] which results in decreased expression of OXT mRNA, in Chromatin (PMID 34383603)
- [[Plasticizers co-treated with Fungicides, Industrial co-treated with Linuron co-treated with enzacamene co-treated with octylmethoxycinnamate co-treated with Dichlorodiphenyl Dichloroethylene co-treated with butylparaben co-treated with Acetaminophen] affects methylated histone binding] which results in decreased expression of TH mRNA, in Chromatin (PMID 34383603)
- [Dichlorodiphenyl Dichloroethylene co-treated with Dietary Fats] results in increased negative regulation of cell population proliferation, in Intra-Abdominal Fat, Adipocytes, White (PMID 28572628)
- Dichlorodiphenyl Dichloroethylene results in increased negative regulation of insulin secretion involved in cellular response to glucose stimulus, in Islets of Langerhans (PMID 28867213)
- Dichlorodiphenyl Dichloroethylene results in increased negative regulation of type B pancreatic cell development, in Islets of Langerhans (PMID 28867213)
- [[Plasticizers co-treated with Fungicides, Industrial co-treated with Linuron co-treated with enzacamene co-treated with octylmethoxycinnamate co-treated with Dichlorodiphenyl Dichloroethylene co-treated with butylparaben co-treated with Acetaminophen] affects ovarian follicle development] which results in increased ovarian follicle atresia, in Ovarian Follicle (PMID 34383603)
- [Plasticizers co-treated with Fungicides, Industrial co-treated with Linuron co-treated with enzacamene co-treated with octylmethoxycinnamate co-treated with Dichlorodiphenyl Dichloroethylene co-treated with butylparaben co-treated with Acetaminophen] affects ovarian follicle development, in Ovarian Follicle (PMID 34383603)
- Dichlorodiphenyl Dichloroethylene promotes the reaction [Dietary Fats results in increased positive regulation of adipose tissue development], in Intra-Abdominal Fat (PMID 31022254)
- [Dietary Fats results in increased susceptibility to Dichlorodiphenyl Dichloroethylene] which results in increased positive regulation of adipose tissue development, in Intra-Abdominal Fat (PMID 31022254)
- Dichlorodiphenyl Dichloroethylene results in increased positive regulation of apoptotic process, in Testis (PMID 25410718)
- [Polychlorinated Biphenyls co-treated with Dichlorodiphenyl Dichloroethylene co-treated with Dichlorodiphenyldichloroethane co-treated with DDT co-treated with Chlordan co-treated with nonachlor] inhibits the reaction [Fish Oils results in decreased positive regulation of epithelial cell proliferation], in Colon, Intestinal Mucosa (PMID 28659405)
- Dichlorodiphenyl Dichloroethylene promotes the reaction [Dietary Fats results in increased positive regulation of fatty acid beta-oxidation], in Mitochondria, Liver (PMID 31022254)
- Dichlorodiphenyl Dichloroethylene results in increased positive regulation of fatty acid beta-oxidation, in Mitochondria, Liver (PMID 31022254)
- Dichlorodiphenyl Dichloroethylene results in decreased positive regulation of flagellated sperm motility, in Testis, Spermatozoa (PMID 25410718)
- Dichlorodiphenyl Dichloroethylene results in decreased positive regulation of glutathione peroxidase activity, in Testis (PMID 25410718)
- Dichlorodiphenyl Dichloroethylene results in increased positive regulation of glutathione peroxidase activity, in Liver (PMID 30575243, 31022254)
- Dichlorodiphenyl Dichloroethylene results in increased positive regulation of glutathione peroxidase activity, in Kidney (PMID 30575243)
- Dichlorodiphenyl Dichloroethylene promotes the reaction [Dietary Fats results in increased positive regulation of lipid storage], in Liver (PMID 31022254)
- [Dietary Fats results in increased susceptibility to Dichlorodiphenyl Dichloroethylene] which results in increased positive regulation of lipid storage, in Liver (PMID 31022254)
- Dichlorodiphenyl Dichloroethylene results in increased positive regulation of macrophage proliferation, in Liver, Kupffer Cells (PMID 31022254)
- Dichlorodiphenyl Dichloroethylene results in increased positive regulation of response to nutrient levels, in Body Regions (PMID 28572628)
- [Dichlorodiphenyl Dichloroethylene results in increased positive regulation of response to nutrient levels] which results in increased susceptibility to Dietary Fats, in Body Regions (PMID 28572628)
- Dichlorodiphenyl Dichloroethylene results in decreased positive regulation of superoxide dismutase activity, in Testis (PMID 25410718)
- Dichlorodiphenyl Dichloroethylene results in increased positive regulation of superoxide dismutase activity, in Liver (PMID 31022254)
- [Pesticides co-treated with Dichlorodiphenyl Dichloroethylene co-treated with Phthalic Acids] affects reproductive system development, in Genitalia (PMID 34000504)
- Dichlorodiphenyl Dichloroethylene results in decreased response to dietary excess, in Serum (PMID 31022254)
- Dichlorodiphenyl Dichloroethylene results in decreased response to dietary excess, in Liver (PMID 31022254)
- [Dichlorodiphenyl Dichloroethylene results in decreased response to dietary excess] which affects the susceptibility to Dietary Fats, in Serum (PMID 31022254)
- [Dichlorodiphenyl Dichloroethylene results in decreased response to dietary excess] which affects the susceptibility to Dietary Fats, in Liver (PMID 31022254)
- [Polychlorinated Biphenyls co-treated with Dichlorodiphenyl Dichloroethylene co-treated with Dichlorodiphenyldichloroethane co-treated with DDT co-treated with Chlordan co-treated with nonachlor] results in decreased response to lipid, in Colon, Intestinal Mucosa (PMID 28659405)
- [[Polychlorinated Biphenyls co-treated with Dichlorodiphenyl Dichloroethylene co-treated with Dichlorodiphenyldichloroethane co-treated with DDT co-treated with Chlordan co-treated with nonachlor] results in decreased response to lipid] which results in decreased susceptibility to Fish Oils, in Colon, Intestinal Mucosa (PMID 28659405)
- [Dichlorodiphenyl Dichloroethylene co-treated with Dietary Fats] results in decreased sodium ion homeostasis, in Urine (PMID 28572628)
- [[Dichlorodiphenyl Dichloroethylene co-treated with Dietary Fats] results in decreased sodium ion homeostasis] which results in decreased abundance of Sodium, in Urine (PMID 28572628)
- Dichlorodiphenyl Dichloroethylene affects spermatid development, in Seminiferous Tubules (PMID 30153481)
- Dichlorodiphenyl Dichloroethylene results in decreased spermatid development, in Testis, Spermatozoa (PMID 25410718)
- [Pesticides co-treated with Dichlorodiphenyl Dichloroethylene co-treated with Phthalic Acids] affects spermatogenesis, in Epididymis (PMID 34000504)
- Dichlorodiphenyl Dichloroethylene results in decreased sperm motility, in Epididymis (PMID 30153481)
- [Pesticides co-treated with Dichlorodiphenyl Dichloroethylene co-treated with Phthalic Acids] affects testosterone biosynthetic process, in Fetus (PMID 34000504)
- [[Pesticides co-treated with Dichlorodiphenyl Dichloroethylene co-treated with Phthalic Acids] affects testosterone biosynthetic process] which results in decreased abundance of Testosterone, in Fetus (PMID 34000504)
- Dichlorodiphenyl Dichloroethylene results in decreased triglyceride homeostasis, in Serum (PMID 31022254)
- [Dichlorodiphenyl Dichloroethylene results in decreased triglyceride homeostasis] which results in decreased abundance of Triglycerides, in Serum (PMID 31022254)
- Dietary Fats inhibits the reaction [Dichlorodiphenyl Dichloroethylene results in decreased triglyceride homeostasis], in Serum (PMID 31022254)
- Dietary Fats inhibits the reaction [[Dichlorodiphenyl Dichloroethylene results in decreased triglyceride homeostasis] which results in decreased abundance of Triglycerides], in Serum (PMID 31022254)
- [Dichlorodiphenyl Dichloroethylene co-treated with Dietary Fats] results in increased urate transport, in Plasma (PMID 28572628)
- [[Dichlorodiphenyl Dichloroethylene co-treated with Dietary Fats] results in increased urate transport] which results in increased abundance of Uric Acid, in Plasma (PMID 28572628)
